A lipid-related gene of Macaca mulatta (LIPID MAPS Proteome Database).

KEGG pathways: Ubiquinone and other terpenoid-quinone biosynthesis
GO function: poly(A) RNA binding (IEA); NAD(P)H dehydrogenase (quinone) activity (IEA)
GO process: negative regulation of catalytic activity (IEA); response to oxidative stress (IEA)
GO component: cytoplasm (IEA); extracellular vesicular exosome (IEA)
Domains: Flavodoxin-like fold; Flavoprotein-like

Together, these records describe NQO1, NAD(P)H dehydrogenase, quinone 1 (Macaca mulatta).